Pathway figure: Proposed model for the formation of reactive oxygen species at mitochondria, activation of Nrf2, and regulation of phase 2 gene expression in the nucleus
Paper: Interactions of the Major Metabolite of the Cancer Chemopreventive Drug Oltipraz with Cytochrome C: A Novel Pathway for Cancer Chemoprevention. Murugesan Velayutham, et al. Free Radic Biol Med. ;43(7):1076-1085. PMC4073605, Fig. 7
Possible Homo sapiens genes, matched automatically to the figure's text: KEAP1, PI3, MAF
